Organism: Homo sapiens

Receptors in cell-cell communication lists:
1. CD70 (CD70 antigen): listed by Baccin 2019 (via LIANA), HPMR (via LIANA), OmniPath ligrecextra; most lists have ligand and receptor the other way round; PMID 7479974, 8186199, 8120384, 34419446, 33961781, 8580829, 9862673, 15723067, 21917027, 9767422

Ligand: CD27
Protein name: CD27 antigen